Postsynaptic production of nitric oxide implicated in long-term depression at the mature amphibian (Bufo marinus) neuromuscular junction
Postsynaptic production of nitric oxide implicated in long-term depression at the mature amphibian (Bufo marinus) neuromuscular junction. Sarah J Etherington, et al. J Physiol. 2004 Sep 1;559(Pt 2):507-517. PMC1665114, F7

According to the main pathway in the model, repetitive low frequency stimulation of the nerve results in activation of muscle-type nAChRs and a local increase in postsynaptic free Ca2+, due to entry of extracellular Ca2+ through nAChRs and/or voltage-dependent Ca2+ channels. This Ca2+ then binds to calmodulin in the muscle cell, and the Ca2+–CaM complex has both direct and indirect actions on nNOS activity. Ca2+–CaM binds to nNOS, resulting in an acute increase in NO production, as well as stimulating the protein phosphatase calcineurin, which in turn dephosphorylates nNOS and increases its activity. The activation of calcineurin by Ca2+–CaM is long-lasting, maintaining nNOS activation and NO production long after cessation of the stimulus routine. The NO produced by these mechanisms diffuses to the nerve terminal to decrease the quantal release via an unknown sGC–cGMP-dependent mechanism. Alternatively, signalling between the muscle cell and the terminal may occur indirectly via the Schwann cell. Such a pathway is indicated by the dashed line and involves the activity-dependent production of an unknown muscle-derived messenger, which in turn activates NOS in the Schwann cell.

Candidate Homo sapiens genes, from OCR of the figure and alias matching: SGCB, PPP3R2, PPP3CB, PPP3CA, FGFR3, PPP3R1, PPP3CC, NOS3, NOS2, NOS1
